ACSM6 (Homo sapiens): relations recorded in Comparative Toxicogenomics Database

ACSM6 is affected by benzo[a]pyrene [PMID 27901495]; bisphenol A [PMID 31601247]; fulvestrant [PMID 31601247]; propanal [PMID 26079696].